SBML model, repository Nathaniel-Wolff/qspio-mkras-vax: Immune Oncology Model (part 7 of 7)

mw4b5497e0_5714_4b4b_842b_023af1ee4342 (k_M1p1_TCR_off) = 1 1/second; mwc738f93e_caf8_40bd_a34c_6af2b28ed4f5 (k_M1p1_TCR_p) = 1 1/second; mwe1e75406_1923_4ca7_bacc_97b20e67d938 (phi_M1p1_TCR) = 0.09 1/second; mwf53e9656_f0fc_4e5e_b1dc_3677287b7d71 (N_M1p1_TCR) = 10; mw5eba4243_493c_48a3_a80a_cd14a583cbad (TCR_p1_tot) = 103.813 molecule/micrometer^2; mw44e8d87b_c8e7_4d53_b435_283c78878d26 (q_P_aPD1) = 8.8e-06 liter/second; mw0b2592ee_baa6_40d3_8057_6eefa9f67f45 (q_T_aPD1) = 8.52e-05 milliliter/second; mw41f94840_769f_4951_8bfc_ea61bd4a7d32 (q_LN_aPD1) = 3.25e-06 milliliter/second; mw5ff69e8a_cea5_41ca_a0b8_96a631b5b181 (q_LD_aPD1) = 0.0015 1/minute; mw83c83e9d_bec7_4fc1_af2b_186bf4f6392a (k_cl_aPD1) = 0.37 liter/day; mw7ffaae4b_1a3b_447c_9b7b_4a399dbb401d (gamma_C_aPD1) = 0.61; mw48d0e0ea_6443_4a41_aba7_c18f23cb7476 (gamma_P_aPD1) = 0.0452
mwf36ccd22_48a2_4de5_9c94_ede19943c114 (gamma_T_aPD1) = 0.522; mw872a0523_94e3_4907_8398_036e12557a27 (gamma_LN_aPD1) = 0.2; mw83787159_2037_46a4_bfa1_f1fa70aa15fc (q_P_aPDL1) = 5.56e-06 liter/second; mw65817111_0bac_4625_a1cd_ba4b16866d3c (q_T_aPDL1) = 8.52e-05 milliliter/second; mw41c6de55_0e5c_49ca_b777_7e4883ec7a0b (q_LN_aPDL1) = 3.25e-06 milliliter/second; mwc152740c_25c1_4062_be94_18e070d98808 (q_LD_aPDL1) = 0.0015 1/minute; mw15b0d6f3_42dc_4069_982f_899c484a0edc (k_cl_aPDL1) = 0.33 liter/day; mwaff88e23_51df_4d41_a923_dfae25a503e5 (gamma_C_aPDL1) = 0.7; mw8b1b0179_8c9d_44af_8bc7_b44dc8df1fec (gamma_P_aPDL1) = 0.057; mwb614b1ff_9fa9_4653_9f06_0fe15cb0e20f (gamma_T_aPDL1) = 0.522; mwe608a6ed_dfdc_4999_b7df_64ba9ba47057 (gamma_LN_aPDL1) = 0.2; mwc092cb8b_9756_4ca9_a7e9_d15f3bcd1c45 (k_cln_aPDL1) = 5.6 nanomole/day
mw5c20cfbb_ce22_4323_8ba4_9ba315733b7e (Kc_aPDL1) = 1.69 nanomole/liter; mwbe2ee996_752e_406d_90c1_26d00b3b6bcc (q_P_aCTLA4) = 5.331e-06 liter/second; mw5bc9e04f_d8f3_43ac_af8a_b8b2ac42c86c (q_T_aCTLA4) = 8.52e-05 milliliter/second; mw24097479_e124_4a9e_8462_557217573537 (q_LN_aCTLA4) = 3.25e-06 milliliter/second; mw646eadb4_1a83_49f4_89ab_fc9f82be5b6c (q_LD_aCTLA4) = 0.0015 1/minute; mw832f353c_fba1_4755_b278_c86e055c5e68 (k_cl_aCTLA4) = 0.3276 liter/day; mw6e7988a3_0615_4494_8251_92eec5a8973e (gamma_C_aCTLA4) = 0.794; mw96a08336_c8ad_4069_9348_acb90c8f72d0 (gamma_P_aCTLA4) = 0.062; mw64e6b1c7_517e_4f28_afdc_809eaf687354 (gamma_T_aCTLA4) = 0.522; mw9bbc6283_0402_4a15_8550_c8df16958e57 (gamma_LN_aCTLA4) = 0.2; mw126b90fa_0f7e_4715_b727_62a5726d19c4 (q_P_aCD137) = 8.8e-06 liter/second; mwc994d890_95ad_4411_89fb_77a8920ceaac (q_T_aCD137) = 8.52e-05 milliliter/second
mwceb14e18_1c19_4cbf_90ac_4c9bcbf73e94 (q_LN_aCD137) = 3.25e-06 milliliter/second; mw383d945e_4318_4ffd_af1d_de0cc134dc0f (q_LD_aCD137) = 0.0015 1/minute; mw0c0d82a0_c907_4d48_85a8_9be1f406ee12 (k_cl_aCD137) = 1.7 liter/day; mwd7b8695f_19aa_48b5_bf3e_82234d9d5df4 (gamma_C_aCD137) = 0.61; mwaae6014b_f3e6_4e20_a545_5c661f699706 (gamma_P_aCD137) = 0.0452; mwe89d0570_6d6e_49ee_9753_2fd8b6b9668b (gamma_T_aCD137) = 0.522; mw84e6c406_ecff_4267_ad08_f49b31aece04 (gamma_LN_aCD137) = 0.2; mw12b515d9_6982_4ba8_b00e_7541177922cc (kon_PD1_PDL1) = 0.06 1/(micromolarity*nanometer*second); mw51c354ce_cd9a_4247_9ced_1774cfb39811 (k_out_PDL1) = 50000 molecule/day; mw0195053d_3eaf_43ff_af17_cb4b2187d4e0 (k_in_PDL1) = 1 1/day; mw9e70b696_655b_4343_9d2f_d2a2f16f34e0 (r_PDL1_IFNg) = 6; mw59f9cdac_cf7e_47d4_adb8_aec1bbc69b05 (kon_PD1_PDL2) = 0.08 1/(micromolarity*nanometer*second)
mw958df627_7679_4eb2_a945_89a6324d9df2 (kon_PD1_aPD1) = 670000 1/(molarity*second); mw4b956c6b_45c8_4ea1_924b_10a5352c6e68 (kon_PDL1_aPDL1) = 430000 1/(molarity*second); mw581dccc7_4799_4d31_8d15_ff45694b9eb8 (kon_CD28_CD80) = 0.133333 1/(micromolarity*nanometer*second); mw10e111c2_0684_42ca_81f2_f4b94d6643e9 (kon_CD28_CD86) = 0.466667 1/(micromolarity*nanometer*second); mwbabf2829_e1ae_4753_b375_858dc8bb1a4a (kon_CTLA4_CD80) = 0.333333 1/(micromolarity*nanometer*second); mw3e492333_3f23_40fa_b8af_1d5cc140b27d (kon_CTLA4_CD86) = 0.666667 1/(micromolarity*nanometer*second); mwf45480a6_60e5_49e8_8017_04f71b40f38d (kon_CD80_PDL1) = 0.106667 1/(micromolarity*nanometer*second); mw221339c4_16d7_477a_848e_df1956901f46 (kon_CTLA4_aCTLA4) = 383000 1/(molarity*second); mw00c4a0ce_1e69_4a07_ada5_6d9b5408c400 (kon_CD80_CD80) = 0.000196667 1/(micromolarity*nanometer*second); mw346cc56c_80e4_4342_b590_e852d8af69bb (koff_PD1_PDL1) = 1.476 1/second; mwb40a0b60_c5b2_4801_b1e6_586b040a59f3 (koff_PD1_PDL2) = 0.552 1/second; mw351eec77_4f55_44d9_95c0_3428f9c7df6e (koff_PD1_aPD1) = 0.00268 1/second
mw4fcb655b_5ae0_475e_be40_5d7149fd1b93 (koff_PDL1_aPDL1) = 0.000172 1/second; mwc3317a01_fe17_4b0d_b8b2_53bad7e6f3b5 (koff_CD28_CD80) = 1.6 1/second; mwbafe3226_e534_45d3_aa93_6d7def96db5f (koff_CD28_CD86) = 28 1/second; mw78c7199b_44fd_4986_85e0_01eb1b75c616 (koff_CTLA4_CD80) = 0.42 1/second; mw863f8cfd_2e35_4b06_a670_3889eeed69d2 (koff_CTLA4_CD86) = 5.2 1/second; mw7a320f0d_84aa_4fb9_bd40_2003ec808f02 (koff_CD80_PDL1) = 6.016 1/second; mw0c50f24d_668e_4bfb_b6f1_0ecf299a3bea (koff_CTLA4_aCTLA4) = 0.0069706 1/second; mwe7e35016_4ac7_4c9d_bea8_217cb43a967e (koff_CD80_CD80) = 0.01003 1/second; mwc2d1e222_f62b_4379_b611_e70eebbaa457 (Chi_PD1_aPD1) = 33.3333 1/nanometer; mwafe30413_9b69_43c5_8ec6_3d273462944b (Chi_PDL1_aPDL1) = 33.3333 1/nanometer; mw1277bca7_02e3_4366_9002_71ccf06432b2 (Chi_CTLA4_aCTLA4) = 33.3333 1/nanometer; mw63fbccdc_e08d_4bf5_b2a4_1e65b80c460a (PD1_50) = 6 molecule/micrometer^2
mw84536331_93f5_4ebe_8aa2_325cd229a721 (n_PD1) = 2; mw53efb10c_ae81_432b_aee1_6bd8818c44d6 (CD28_CD8X_50) = 200 molecule/micrometer^2; mwf3113860_e4b4_4b9d_91cd_6015dc2df7b8 (n_CD28_CD8X) = 2; mw450fb64c_a737_4e43_8c77_00576e6ea5e8 (CD8_PD1_total) = 27900 molecule; mw9d99cd10_c459_4c56_be58_7f1ed4d6f2a3 (CD8_CD28_total) = 184000 molecule; mw9db38a7a_c5ac_4f2a_8aa7_728e29dec402 (CD8_CTLA4_syn) = 8000 molecule; mw2218a7f5_a8aa_447a_8746_ab9bbf97b2db (CD8_PDL1_total) = 83700 molecule; mwa1822b80_4149_4f23_9892_c4cdbb2569e2 (C1_PDL1_base) = 4800 molecule; mwd088147c_0fe3_41a8_9ae8_bd1013974088 (r_PDL2C1) = 0.07; mwb1a3f083_3f02_4081_8f1d_4c4f6f40175d (C1_CD80_total) = 80000 molecule; mw2397b383_cc21_46bb_b9ad_4b28b6f6a540 (C1_CD86_total) = 860000 molecule; mw2f5c1085_d98b_419f_a349_6b9c48d6b529 (APC_PDL1_base) = 80000 molecule
mw3e1005e3_9870_44d3_9096_4f7afd399538 (r_PDL2APC) = 0.07; mwacad08a9_89c5_4c31_a019_88d9866e6d32 (APC_CD80_total) = 80000 molecule; mwc29c6aa2_b252_4134_adcd_6e126ca9d2ba (APC_CD86_total) = 860000 molecule; mw059a6da5_44ed_419b_9333_a06f7c9fe7d2 (k_Th_to_Treg) = 0.022 1/day; mw2298e53b_f73b_4e52_b73e_9a05010880e7 (k_CD4_pro) = 1 1/day; mwdbeb993e_8e67_4e1b_a24a_1be45ed5ecd2 (k_CD4_death) = 0.1 1/day; mw8039ec29_4246_44f2_a00a_aee3a5af34cb (K_C2_recruit) = 2.02e+07 cell^2; mw1a734f78_49f4_414a_8820_e85a1bb1554c (f_help_indep) = 0.2; mwc3e1a340_00e8_44fc_a8ce_a751502dfbcb (Th_50_help) = 1500 cell; mw5f896c07_5478_4359_9caa_1d7d3f5c3d63 (Th_50_div) = 1e+06 cell; mw7a3bb762_73f9_4ea9_95c5_dcd13e14947a (p1_II_50) = 1e-11 molarity; mwb0cb3ae4_dc4d_44a2_9336_a2a4f65b8b29 (k_Th_basal_exh) = 0.05 1/day
mw890bb2b7_15a5_497a_a3dd_876e074f6b15 (rho_Thexh_max) = 3e+07 cell/milliliter; mw1594a693_94c0_499a_9a39_39801c3b5e00 (k_Th_reflux) = 0.01 1/day; mwb0f7066e_fa9b_4287_8b85_33832e8092ff (k_TGFb_Th_exh) = 0.3 1/day; mwe5ebd72c_b6d3_46e7_a0a6_154e53d60a4a (k_Th_pro_tumor) = 0.15 1/day; mw0f924d14_52e0_4c2a_adc3_9c7ef9c6e420 (rho_Th_max) = 5e+06 cell/milliliter; mw8bee1e9e_a495_480f_85c4_6e0d50083e81 (k_Th_seed) = 100000 cell/(milliliter*day); mwbf6655c3_2598_4d31_a8a3_bf081469db9f (k_IL2_deg) = 0.0907984 1/minute; mwfe62522a_4509_48cd_8e87_8bd66c2e9fa9 (k_IL2_sec) = 1e-11 nanomole/cell/hour; mw7ef8e741_cda2_402c_a017_7ed1a5a587d2 (k_IL2_cons) = 5e-11 nanomole/cell/hour; mw58ba445e_ba50_4fc0_bae4_ecc5c5c91cfa (IL2_50) = 0.32 nanomolarity; mw4629f190_394d_42df_b536_a28de615682e (N_div_base) = 2; mwb88ced8c_23de_4b0f_9bfb_a4fcfb9b7bf6 (N_div_costim) = 3
mw253452f8_b0db_447d_b5fa_1b6310e99ba5 (alpha_PD1_costim) = 0.5; mw87129449_363d_42da_836c_ce875dce85a7 (N_IL2_CD8) = 11; mwdac0d740_179d_4a03_8c1a_10595385e97b (N_IL2_CD4) = 8.5; mw67895e88_8ea8_4f44_a787_624cb95b4eae (w_IL2_help) = 5; mwdcd56769_f81e_4670_9fb5_b43584fdbc2a (kappa_IL2_Treg) = 1; mwcd23b251_80fe_4c77_a53c_e8e09539ff91 (V_niche) = 4.18879e-06 milliliter; mw4531ba15_4199_4b59_83b8_7cc99693d2d4 (k_IFNg_Tsec) = 2e-13 nanomole/cell/day; mw45e47f09_fe72_4d69_956f_fabd4dac1aa1 (k_IFNg_Thsec) = 40.1476 1/day; mw810e70f7_fec4_4987_84c5_461a0740ec54 (k_IFNg_deg) = 7.68 1/day; mw55ddebba_d132_4962_b992_d4ef37de8787 (IFNg_50_ind) = 2.96 picomolarity; mwba7533b8_294e_4668_91ce_dabc2466dec5 (k_TGFb_Tsec) = 1.2e-10 nanomole/cell/day; mwd2776d6a_0da1_4b7a_ab25_c2217d05e73b (k_TGFb_deg) = 14.3 1/day
mw706288de_4f3c_4f10_86b1_d6b3f096b733 (TGFb_baseline) = 0.016 nanomolarity; mw5b633ec8_f12e_49a3_b9ae_0720cf0ab58a (TGFb_50_Th2Treg) = 0.07 nanomolarity; mw14cc3015_a778_4189_bf6d_cc985ad08334 (TGFb_50_M2pol) = 0.07 nanomolarity; mw610d0efe_85c7_4a53_8d9d_322ba6291402 (TGFb_50_chemores) = 0.07 nanomolarity; mwc6c14304_093b_49f0_a623_64321761da49 (TGFb_50_Teff) = 0.14 nanomolarity; mw33b51927_14a2_411a_a005_f48f3bf87b6a (TGFb_50_Th_exh) = 0.14 nanomolarity; mw598c696c_fc0a_4fd4_b098_08b2c4584b39 (f_active_TGFb) = 0.1; mwb8a7164e_f14a_4786_af5c_e89eaba407ec (k_CCL2_sec) = 2e-10 nanomole/cell/day; mw9d9f17b6_1f38_499d_9ea6_863baf342253 (k_CCL2_deg) = 0.06 1/hour; mwd2f7f142_21b6_4fe0_b18f_d9bc8a5bb79e (CCL2_50) = 0.23 nanomolarity; mw3ffb46bc_aac6_447d_a559_30bc46f5bde4 (k_MDSC_rec) = 35000 cell/(milliliter*day); mwe0ac21d7_9558_4bda_9253_472afe5f0765 (k_MDSC_death) = 0.07 1/day
mwd6374b7e_37f3_45c3_b751_35bc72b4bd3e (k_NO_deg) = 135 1/day; mwdc1c9dfa_afd7_44aa_be2c_b92940720b25 (k_ArgI_deg) = 0.173 1/day; mw91e9b1ef_f973_43a1_a7a0_55d186820af3 (k_NO_sec) = 4.8e-07 nanomole/cell/day; mwaec78938_85fe_439b_ae2f_7c8c236b4e66 (k_ArgI_sec) = 1.1e-10 nanomole/cell/day; mw1b59167b_47b8_42ac_b07c_8a14f6cabd5c (ArgI_50_Teff) = 50 nanomolarity; mwd1900012_05c2_488b_80b7_d3e786ec74b9 (NO_50_Teff) = 1500 nanomolarity; mw62d69e09_c07e_4e8b_a93b_d1cf25db5b25 (ArgI_50_Treg) = 0.36 nanomolarity; mwd3fef4fb_11a3_472f_ad91_61e4b17d2bb7 (Emax_ArgI_Treg) = 0.75; mwb962bc25_dab5_48f3_a88c_cf90bbb37ba3 (k_Mac_rec) = 450000 cell/(milliliter*day); mwe9848e06_3b08_4a14_87c8_f1fb11359203 (k_Mac_death) = 0.05 1/day; mw8f85b818_ed1c_41cd_9f3b_6c1b5dcfe5ae (rho_Mac_max) = 1e+07 cell/milliliter; mw85d8f578_2a56_48f5_a84e_8cff9f119a43 (k_TGFb_Msec) = 2e-11 nanomole/cell/day
mw6854af87_ee42_4753_b8c3_15466a5ab761 (k_vas_Msec) = 0.05 picogram/cell/day; mwbebbc39d_0a0a_4651_97e5_7d1b17a66dad (k_IL12_sec) = 8.5e-12 nanomole/cell/day; mweb87894e_0184_4530_b4ea_6fa9e2e1e3c6 (k_IL12_Msec) = 5e-13 nanomole/cell/day; mwf1ccb5be_184f_43e5_89d0_334df29756b6 (k_IL12_deg) = 0.0231 1/hour; mwbf79f709_eef6_40df_854d_9abc93894a56 (k_IL10_sec) = 3e-12 nanomole/cell/day; mwd2b2c4eb_ff09_432f_be41_903b96fda378 (k_IL10_sec_Treg) = 1.5e-12 nanomole/cell/day; mw30acce29_3249_45a6_aa20_c2cebf260e78 (k_IL10_sec_MDSC) = 1e-12 nanomole/cell/day; mwafa5bf6c_3ba7_430b_a2f5_2d163ac715a6 (k_IL10_deg) = 2.5 1/day; mw4ad38667_3cf9_440e_9855_c6288011f5e6 (k_M2_pol) = 0.1 1/day; mw9f8a0ce2_7a57_4d0f_be4c_69cd167ffba3 (k_M1_pol) = 1 1/day; mwb380985c_90f2_48a1_ba21_608b7a2ddbf1 (IL10_50_M2) = 8 picomolarity; mwc64702ba_9c97_4129_8d0e_65f3c8c0754a (IL10_50_APC) = 8 picomolarity
mw8398058a_1e0b_4427_a459_7306e2592b50 (IL10_50_Treg) = 8 picomolarity; mwdccccdf8_bddd_407c_bcb2_7dc7d55711fb (IL12_50) = 15 picomolarity; mw6cd49b7c_4427_466e_883a_5396b27a8b76 (k_IFNg_response) = 0.2 1/picomolarity; mw6ffc981b_69a9_4b54_88e7_b7c4d80d5309 (k_M1_phago) = 0.33 1/day; mw643e805b_b36f_44b0_8fc5_b0939da4541e (vol_Mcell) = 4849.05 micrometer^3/cell; mw030a4077_9f54_4d5a_9307_940adbbbd4cb (kon_CD47_SIRPa) = 0.0625 1/(micromolarity*minute*nanometer); mw0079c3d8_db0f_4556_9a24_cd1ce19fab8c (koff_CD47_SIRPa) = 0.3 1/minute; mwe6a776e7_b44d_435c_9c07_9e560acf03c2 (SIRPa_50) = 37 molecule/micrometer^2; mwf1ee9ff9_ad6a_4293_a171_0f8bda2971f3 (n_SIRPa) = 2; mw09d6568d_f1c4_45d0_a3df_ee493f7a456b (C_CD47) = 400 molecule/micrometer^2; mw448bea48_5101_492f_aaf7_51bff32f8189 (M_PD1_total) = 12500 molecule; mw7bebab62_e89f_434f_aac3_2ba1686a8c4a (M_SIRPa) = 100 molecule/micrometer^2
mw36a88263_1736_4adf_af9e_a22ac34ffc99 (A_Mcell) = 1385.44 micrometer^2; mw0d436ee7_9b14_4f3e_b26d_46a7db2de20f (IL10_50_phago) = 270 picomolarity; mw79b1549a_ddbd_445e_ab9d_c6a007269cd6 (K_M1_phago) = 2; mw94d73d8e_0c06_4f19_ae21_57451e81c9b6 (k_CAF_encounter) = 1e+06 cell/(milliliter*day); mwa0b813d0_ab48_45a2_b129_f50e7fef48ec (k_CAF_const) = 2e+06 cell/milliliter; mw54617f13_5cc2_4e14_b608_94c4fee3011e (k_PSC_to_myCAF) = 0.2 1/day; mwf9202003_dfad_4337_a328_4fb677eee7b2 (k_PSC_to_iCAF) = 0.2 1/day; mwebc3a886_8a0d_440b_8a1d_50f88ce47424 (k_PSC_to_apCAF) = 0.05 1/day; mw42ac61cb_6d50_441d_9d4c_025e924fcad2 (k_iCAF_to_myCAF) = 0.1 1/day; mw7eae0d4d_e9f0_449e_961d_871e8671d23e (k_myCAF_to_iCAF) = 0.05 1/day; mw3c22027e_15b7_4f64_a5ab_40593fc84f77 (k_myCAF_prolif) = 0.15 1/day; mw0909b5ed_4969_4f6f_a6c9_d89835bd4f65 (k_iCAF_prolif) = 0.1 1/day
mw8e26d46c_4c83_468d_9c86_f5350ae7043a (k_apCAF_prolif) = 0.05 1/day; mw080a94ce_6a94_43c7_a0b4_69cad074578a (f_stroma_max) = 2.43; mw92b41cff_ad4a_4e02_9e9f_2fec2e90b928 (f_apCAF_of_total) = 0.1; mw93fe1b15_fd73_4365_a167_6eec8a6ee005 (f_iCAF_of_non_apCAF) = 0.222; mwd4d2f4b2_8b93_478f_bc31_64cf172a19af (k_col_myCAF_sec) = 5e-08 milligram/(cell*day); mw7642b700_0967_4ad1_82b2_1542a4b86708 (f_col_basal) = 0.15; mw21d11ef7_96ec_4fe4_9185_d8594c0d0a5b (TGFb_50_CAF_act) = 0.07 nanomolarity; mwbe324d9e_797b_4564_baa7_eef1d2fb2f2e (TGFb_50_col_sec) = 0.07 nanomolarity; mwb354d741_4ad8_4cb9_8f6c_d4e02c2655b6 (k_col_deg) = 0.007 1/day; mwbf478f8b_5dad_434e_9539_ebf9dd6b6a3e (k_MMP_M2) = 1e-08 milliliter/(cell*day); mw10ffbb3f_fa39_4608_b579_a88eed09292a (phi_cross_50) = 0.03; mwe8007b43_370e_49ca_90ec_213f1afa1899 (rho_collagen) = 0.103 gram/milliliter
mw603ce118_cdb5_4b71_9be4_686a9ec277db (k_qpsc_death) = 0.005 1/day; mw62ae4ca7_99d2_4096_af03_166a18ba2391 (k_iCAF_death) = 0.05 1/day; mwf0e6e0f9_256b_4d6f_98e0_3d11d3f830b7 (k_myCAF_death) = 0.015 1/day; mw8b02b7d0_166d_4e8f_8aee_17fb8c887cae (k_apCAF_death) = 0.03 1/day; mw74dbc675_ef72_44f5_9328_cf2fa50ec6b8 (d_pore_ref) = 3.5 micrometer; mw16dfcb21_52b9_4555_a5b8_5b768389e4b7 (phi_col_ref) = 0.046; mw68873b36_163b_4a60_8b83_7e37f4ea87bb (d_crit_T) = 2.3 micrometer; mw012b6b64_1a88_4fe1_90d9_4f7d8b058797 (d_crit_APC) = 2.1 micrometer; mw6ae31a22_2cf5_4417_95c3_626aaaa38af6 (n_pore) = 4; mwfbebfe4e_b3d4_4c2f_bc3e_6b963645847d (E_ref) = 1; mw402e1a8e_fd53_4a2d_b964_9fa256990380 (n_stiff) = 1.8; mw576dc073_46d8_417c_b987_ca035ea6090a (E_50_Texh) = 4
mwbd15d068_c12e_4bf6_8c74_2c86a679b63a (n_Texh) = 1; mwf6780e82_c5ec_426a_a49c_1372599fd605 (E_50_fib) = 5; mwa9531595_3e9b_42c9_afb5_9c363ec7deb8 (n_fib) = 1; mwd99fe512_c28f_4963_9938_b77d296e389a (phi_col_50_Kmax) = 2; mwa2c5798c_5758_40cb_86fb_7e0e67bbf807 (phi_col_max) = 0.5; mwa73f6119_5219_46b6_a0e9_f62e23f01891 (K_stiff_niche) = 100000 cell; mw0179b5ac_bb16_4e5d_bb27_aae0d84dd3dd (k_stroma_support) = 1; mw11635a97_494f_4ce3_b104_95e3d79bb2a5 (k_stroma_myCAF) = 1.4; mw0f627ef6_eed6_4c85_ad82_1e855c812a2a (k_stroma_iCAF) = 0.28; mw08841adc_e5f6_4992_8e06_0f5acc2c6e47 (k_stroma_apCAF) = 0.07; mw3de8aa57_7f6b_41c7_8906_293375b22f07 (C_cap0) = 1.7e+09 cell; mw437de9e3_62ee_4f45_ae38_f44890cc07fb (vol_qPSCcell) = 1500 micrometer^3/cell
mw508d83fe_7394_4189_a743_451e07e10836 (vol_iCAFcell) = 2000 micrometer^3/cell; mwfa8b5633_5ca0_4127_84bc_3295d03933fd (vol_myCAFcell) = 3500 micrometer^3/cell; mwea2dbc94_f57c_4c2d_8973_16be5f4f450d (vol_apCAFcell) = 2500 micrometer^3/cell; mwebc5081e_cf92_474d_81d9_405bee1fb2dd (k_CXCL12_sec_iCAF) = 1e-10 nanomolarity*liter/(cell*day); mw2bd62dff_119a_4cdd_9db7_dd692dc418d1 (k_CXCL12_deg) = 2 1/day; mw487b7e78_2fb4_4e87_9918_2ade41ed8444 (CXCL12_50_Texcl) = 8 nanomolarity; mw662e42cf_27a4_41c9_aaef_1eed01e74ea1 (k_IL6_sec_iCAF) = 2e-11 nanomolarity*liter/(cell*day); mw728f6255_0d85_43d2_80cb_230b0a494a3e (k_IL6_sec_C) = 5e-12 nanomolarity*liter/(cell*day); mwc1c53cfc_459e_4afb_8207_aee0598ba295 (k_IL6_sec_TAM) = 1e-11 nanomolarity*liter/(cell*day); mw2167562d_5ed9_446f_ad75_5545db16e2e9 (k_IL6_deg) = 16 1/day; mw7a64b81b_4ff9_419c_a693_e5f4e47caac4 (IL6_50_MDSC) = 0.015 nanomolarity; mw2e64aa72_ad9c_4529_8056_95926cda2bb9 (IL6_50_M2) = 0.015 nanomolarity
mwdc7b7dc7_f631_4d12_9ff2_01574a9b139c (IL6_50_iCAF) = 0.015 nanomolarity; mwf80dc34c_763e_46a0_98e9_02c0f26ee00f (f_IL6_iCAF) = 3; mwcdc61f9a_c723_4ff4_9cdf_db14b43f1689 (k_IL1_sec) = 1e-12 nanomole/(cell*day); mw80b63229_093a_4e38_837c_7ae49c0462ed (k_IL1_deg) = 6.93 1/day; mw4fba0f26_4d50_42d0_87e2_b82bfe3ebc9f (IL1_50) = 0.01 nanomolarity; mwd00f8bd5_edd1_4cc7_af1d_75ade32e3d05 (n_IL1) = 1; mw19129e0d_cebc_40c0_8bf7_e6cd6ac3684b (TGFb_50_IL1R1) = 0.07 nanomolarity; mwf15cedfb_ae9f_4850_8f01_42dba5b02564 (Emax_IL1R1) = 5; mwa5ea0327_69ab_4cef_90d7_ca72e4fc3651 (k_vas_myCAF_sec) = 0.002 picogram/(cell*day); mw33bb0f27_4779_4806_8a28_13fb5a27eb82 (k_P1_up_apCAF) = 1.44 1/(cell*day); mw16411d2c_0210_4611_bc16_30c818598807 (k_apCAF_Treg) = 0.03 1/day; mwa52ebf71_b799_4f78_a9a3_44ba60538646 (K_apCAF_Treg) = 1e+08 cell
mwef2c044a_1c32_4012_bc80_ce0d06183938 (P1_50_apCAF) = 1e-09 molarity; mwbc93122a_d475_490c_910c_bc9d1c4c7347 (k_TGFb_sec_myCAF) = 2e-10 nanomolarity*liter/(cell*day); mw5c57f343_5ea5_43ea_a8a7_3ffbd3e50b82 (k_CXCL12_sec_cancer) = 5e-11 nanomolarity*liter/(cell*day); mw27aee424_fdcb_4ee0_ad7e_4e2024c04945 (k_CCL5_sec_iCAF) = 3e-11 nanomole/cell/day; mwe4019f2c_6c5b_4000_8581_07ca5fb6f9ee (k_NK_rec) = 45000 cell/(milliliter*day); mw4e32bd32_65ca_4c74_9284_22637d7d1937 (k_NK_death) = 0.07 1/day; mw674ba3e1_f25b_4c77_bc86_730fa82e5392 (k_NK_kill) = 0.05 1/day; mw62ffbdd8_746c_4ea2_8562_563d6ac460e6 (K_NK_C) = 10; mw1f05cf92_0e0f_4588_8d37_171f0aef4b51 (k_IFNg_NK_sec) = 1e-12 nanomole/cell/day; mw471be2d4_86c6_4d29_bfd7_827b020fee4d (IL10_50_NK) = 0.05 nanomolarity; mw8e4e420b_7cd2_4c38_a47b_8017a3f89b1a (TGFb_50_NK) = 0.5 nanomolarity; mwe8e99a3c_0c6b_4eef_8d7b_58c06c8d784a (IL12_50_NK) = 0.002 nanomolarity
mw3a055341_fd9e_4526_a153_096f2b0610dc (q_NK_P_in) = 0.05 1/day; mwe006f18a_eed7_406c_914b_4f4ca9eefe6b (NK_P_steady) = 5e+06 cell; mwe6815cf0_7965_4a40_a5ae_8fd2489acbc3 (vol_NK) = 523.599 micrometer^3/cell; mw6ede8648_6850_4daf_9e8c_1605e03ff703 (k_XCL1_NK) = 5e-13 nanomole/cell/day; mw4543abf6_3c81_4804_9e07_81e3b8a622c6 (k_XCL1_deg) = 10 1/day; mw1828b2ec_d31e_470d_a738_0355cafebe36 (XCL1_50_cDC1) = 1 nanomolarity; mwcc18fd3e_bd2b_4be1_ac86_9feae9bab9dc (Emax_XCL1) = 3; mw8b855659_7f0c_4549_bbea_ba2d54ea42eb (k_CXCL9_sec) = 1.43e-09 nanomole/cell/day; mw847ef32b_c012_4987_b274_29b740e5f9b7 (k_CXCL9_deg) = 10 1/day; mw66b76d5a_6c6b_46b0_b97e_81552bae39f5 (IFNg_50_CXCL9) = 0.005 nanomolarity; mw9c2897b2_a4fd_475f_904f_1267651e74dd (CXCL9_50_Trec) = 1 nanomolarity; mwba4c1e53_391e_4406_b351_a1e4a21f90b7 (k_CXCR3_rec) = 0.1 1/(milliliter*day)
mw97698bcc_7214_4379_a414_badafc3c06d5 (k_CXCR3_NK_rec) = 45000 cell/(milliliter*day); mw96645137_be47_4092_9db7_2fe369f5ebdf (k_CXCR3_Th_rec) = 0.1 1/(milliliter*day); mw2d2e9573_5baf_419d_9124_f54be501bf86 (k_GVAX_clearance) = 0.1 1/day; mw74556493_f61f_4c96_be8b_6c496cc6275d (V_ID_volume) = 0.0001 liter; mw57c401be_ec0b_4853_96c6_0cb3102116ba (k_GMCSF_prod) = 1e-08 nanomolarity/cell/day; mw59a6b05b_ef89_4c20_bdd3_44d34498b780 (k_GMCSF_deg) = 5 1/day; mw6f044338_d77a_4de9_a3e6_c31257f5b114 (k_APC_recruit_ID) = 100000 cell/day; mwfa421c5a_65b2_43ca_b857_ac3215c7912b (EC50_GMCSF) = 0.00294005 nanomolarity; mw79e69e46_5f3f_4550_9153_48e3fa079cb5 (k_APC_mature_ID) = 2.72806 1/day; mw89c20956_0405_4670_931a_475b0ce75891 (k_APC_mig_ID_LN) = 0.7 1/day; mweabf2fbf_c6a4_43c2_9291_3d9764431931 (k_APC_death_ID) = 0.1 1/day; mw891d1019_3bf6_424a_874e_f67570cd7e9a (sigma_P1_per_mAPC) = 1e-09 nanomole/cell
mw1bcbddc0_b1e3_4c76_adf0_68f07e9d83a5 (EC50_P1_mature) = 0.1 nanomolarity; mwa1822738_668c_4b8d_b9e4_66bfcce8d675 (K_APC_ID) = 1e+06 cell; mw89ea82e7_607b_4ccc_bff0_2ae77a34277e (k_APC_recruit0) = 100 cell/day; mwc5463da2_c109_4c88_b1c2_b89db008b219 (k_mAPC_death_ID) = 0.7 1/day; mwf4fb5890_1d5d_4d75_a9ef_933d072d667b (y_Ag_per_cell) = 1e-09 nanomole/cell; mwa452522a_2aa4_478a_8505_886dfdda0223 (k_P1_deg_ID) = 10 1/day; mw84733bd5_4843_47dd_8073_433e504d5e00 (K_APC_mig) = 100000 cell; mwcff1d249_0e90_40be_a888_7fb8affff9f0 (k_cDC1_Ag_transfer) = 1e-07 1/(cell*day); mw795ae515_92e4_4074_8156_1ff68ee7a980 (k_GVAX_present) = 14.4 1/day/cell; mw76cadc35_cf29_4383_860b_430cdef21922 (HMGB1_50_ID) = 1e+07 cell/day; mw4b9250d6_3012_4aa1_84e8_251cc1484411 (f_epitope_spread_CD8) = 4; mw1623b4f8_c693_4412_8a31_f54b6f0a2608 (f_epitope_spread_CD4) = 6
mw8e467c0d_f872_41d1_b8e8_5a796d4ddd0d (k_Cy_clear) = 2.5 1/day; mwfd22d248_da00_45aa_988e_1d68743ead6e (k_Cy_Treg_deplete) = 0.15 1/day; mwe8cb7ebe_541a_4eb3_b64b_ea502fe76316 (Cy_50_Treg) = 50 milligram; mw7aaf4b58_686b_4064_8c5d_d96a7244ffec (k_Cy_eff_decay) = 0.05 1/day; mw4928de52_01d8_47e9_b79e_6bb321441452 (Emax_Cy_Treg) = 0.8; mwc3a01862_fb78_45ec_90b7_991b9e6c320a (k_Cy_on) = 10 milligram/day; mw89239e08_3927_4e84_998e_242427a41932 (Cy_eff_50) = 1 milligram; mwebb4e321_b6a1_4b1e_8c2f_7bf2f6d97e30 (CD137_50) = 0.3 nanomolarity; mw6bbc7875_751a_492b_a188_a9af8b74a127 (k_CXCL13_sec) = 1e-06 nanomole/cell/day; mwa1f9be99_ef51_46ee_8ce8_2ddaf8d90aa4 (k_CXCL13_ff) = 1e-07 nanomole/cell/day; mwa7c4fdfa_2aaa_4135_b416_c807b71e85fb (k_CXCL13_deg) = 10 1/day; mwca735e13_1d92_48b7_a266_ba3106e3817a (CXCL13_50_TLA) = 0.0002 nanomolarity
mwef4e5f2e_921d_4e5f_a670_0940a1ba38cd (k_TLA_form) = 0.5 1/day; mwd899ef05_7c27_4775_8f1b_98a7ac4c4cfc (k_TLA_decay) = 0.05 1/day; mwae2eb755_1d44_4d4d_9475_472aed438288 (k_TLA_seq) = 0.5 1/day; mw756c38d1_ce2e_43d2_9b74_34306517da82 (k_TLA_release) = 0.1 1/day; mw358f4f3a_ab84_41c9_b84f_4d1b1691fc75 (a_TLA) = 0.0055; mwf27b0872_4f1d_4e51_b7fd_fb77dc3c9f1b (k_CD137_act) = 1 1/day; mw51484641_f98e_469a_bdf4_2263c1eb36c6 (k_CD137_deact) = 0.05 1/day; mwd51b9a43_51c7_4b1d_9461_b9b83e77a8f7 (f_act_base) = 0.0015; mw8e134875_a9d4_443d_af0f_e24ff790086a (k_TLA_egress) = 0.03 1/day; mw4336379a_fe9f_4911_a647_1abe56a9cf68 (phi_vic_kill) = 2; mw6d676a28_2d59_427f_98f2_0a6bf5f91ca8 (k_vic_decay) = 0.005 1/day; mw971b3c82_4726_483e_ba62_392bc0a25a4f (k_CD137_reinvig) = 1.42 1/day
mw0361b4f3_fbb4_4bf4_b3ea_227611fc64bb (f_CD137_func) = 0.24; mw047690bc_4cfc_49e2_a9f7_0272cfe1c057 (k_CD137_prolif) = 1.55 1/day; mw56d79f1c_5df4_43fe_b450_b02d23051c46 (k_CD8_T_vac_pro) = 0.05 1/day; mw74e01933_199f_49eb_b3d2_28b440252e31 (k_CD137_latch_on) = 1 1/day; mwed6a0571_8d86_43c9_9c4a_0ee68e57069d (k_CD137_latch_off) = 0.015 1/day; mw5801e362_5bb1_436f_8103_fb33bfdc79bc (L_CD137) = 0; mw916ac3d4_df8e_4fa1_9e4c_8aa66c354817 (TLA) = 0

Initial assignments
- mwe490a8c4_d0a4_4d43_91f2_130630b6c56c = mw450fb64c_a737_4e43_8c77_00576e6ea5e8 / mwc7c4e963_365c_47ba_bb97_8289963473bd
- mw15d42206_bfd0_4d76_aa08_20fbc04d45ff = mw9d99cd10_c459_4c56_be58_7f1ed4d6f2a3 / mwc7c4e963_365c_47ba_bb97_8289963473bd
- mwf24a8696_c44d_4fd7_86fa_13df82a845b0 = mw9db38a7a_c5ac_4f2a_8aa7_728e29dec402 / mwc7c4e963_365c_47ba_bb97_8289963473bd
- mw1cc56edf_823c_4aa8_935e_6a515d626a9c = mw2218a7f5_a8aa_447a_8746_ab9bbf97b2db / mwc7c4e963_365c_47ba_bb97_8289963473bd
- mw5a4158d3_6a68_4c3f_9e91_5d1afc96bdec = mwa1822b80_4149_4f23_9892_c4cdbb2569e2 / mwe6f9a807_204e_481f_9a63_10677bddec1d
- mw477dc9b0_06ba_4874_9f49_5b367109e342 = mwa1822b80_4149_4f23_9892_c4cdbb2569e2 * mwd088147c_0fe3_41a8_9ae8_bd1013974088 / mwe6f9a807_204e_481f_9a63_10677bddec1d
- mwd9149e56_ff7d_4b41_9fc8_e8b1aaabc5ab = mwb1a3f083_3f02_4081_8f1d_4c4f6f40175d / mwe6f9a807_204e_481f_9a63_10677bddec1d
- mw77ee8e26_1b52_4a56_b6b5_1fc8b787653f = mw2397b383_cc21_46bb_b9ad_4b28b6f6a540 / mwe6f9a807_204e_481f_9a63_10677bddec1d
- mw4f1b76e5_9b88_4e68_b242_0c2cfa48c731 = mw450fb64c_a737_4e43_8c77_00576e6ea5e8 / mwc7c4e963_365c_47ba_bb97_8289963473bd
- mw18bd1e0c_698e_4e64_98d8_a0f1c490ba56 = mw9d99cd10_c459_4c56_be58_7f1ed4d6f2a3 / mwc7c4e963_365c_47ba_bb97_8289963473bd
- mw552ac5e7_d43f_468c_ad50_e7ab7f51fb4a = mw9db38a7a_c5ac_4f2a_8aa7_728e29dec402 / mwc7c4e963_365c_47ba_bb97_8289963473bd
- mw04d23149_9a0d_4d68_a54b_c9b8668847af = mw2218a7f5_a8aa_447a_8746_ab9bbf97b2db / mwc7c4e963_365c_47ba_bb97_8289963473bd
- mw32969ee0_0d34_4707_be0f_f6f8786d3543 = mw2f5c1085_d98b_419f_a349_6b9c48d6b529 / mwf78ceb5d_bac7_4b3c_989b_ed79d8090b73
- mw3e9a0131_c3ee_4afd_812f_525c65bb5fca = mw2f5c1085_d98b_419f_a349_6b9c48d6b529 * mw3e1005e3_9870_44d3_9096_4f7afd399538 / mwf78ceb5d_bac7_4b3c_989b_ed79d8090b73
- mwa9aa8c13_5c03_4861_8c1b_a2fe1718a8c3 = mwacad08a9_89c5_4c31_a019_88d9866e6d32 / mwf78ceb5d_bac7_4b3c_989b_ed79d8090b73
- mw76d20406_ec35_42ed_a5b7_823409f86efc = mwc29c6aa2_b252_4134_adcd_6e126ca9d2ba / mwf78ceb5d_bac7_4b3c_989b_ed79d8090b73
- mw7d502a85_55a8_4614_9fd8_19bff06865a4 = mw448bea48_5101_492f_aaf7_51bff32f8189 / mw36a88263_1736_4adf_af9e_a22ac34ffc99
- mw88ee1367_7c69_4fbe_b002_bcbcac8a88c9 = mw7bebab62_e89f_434f_aac3_2ba1686a8c4a
- mwe9dc172f_1118_43c0_ae69_8300fa58c3c6 = mwb1a3f083_3f02_4081_8f1d_4c4f6f40175d / mwe6f9a807_204e_481f_9a63_10677bddec1d
- mw1a1dd6e8_dde8_4a15_b53a_b14102ffbc6c = mwa1822b80_4149_4f23_9892_c4cdbb2569e2 / mwe6f9a807_204e_481f_9a63_10677bddec1d
- mwaba6be49_6205_40c0_81cd_292dd724f37b = mwa1822b80_4149_4f23_9892_c4cdbb2569e2 * mwd088147c_0fe3_41a8_9ae8_bd1013974088 / mwe6f9a807_204e_481f_9a63_10677bddec1d
- mwd7809e7c_03b4_413f_93db_b9cc092a8b69 = mw09d6568d_f1c4_45d0_a3df_ee493f7a456b

Events
- Event_1: when mw0437334f_b583_45ed_91ca_2ba10e33bb97 < 0.5 * mwcd72394b_81c8_40bc_9136_42237090f102, set mw16d13442_f7d3_4467_aeda_b820f844034e = 0.01 * mwcd72394b_81c8_40bc_9136_42237090f102
- Event_2: when mw0c5ae135_8e9b_4e40_8c7f_cffeafb74ffb < 0.5 * mwcd72394b_81c8_40bc_9136_42237090f102, set mw0c5ae135_8e9b_4e40_8c7f_cffeafb74ffb = 0 * mwcd72394b_81c8_40bc_9136_42237090f102